Kinetic measurements of one enzymatic reaction
Xanthomonas campestris: tryptophan 2,3-dioxygenase (EC 1.13.11.11).
  - forward direction; rate law Michaelis-Menten; recombinant; pH 7.5, 25 °C; Km(6-Fluorotryptophan) 0.000186 ± 1.2e-05 M, concentration(6-Fluorotryptophan) 0 to 0.015 M, kcat 37.3 ± 0.6 s^-1

Reaction: O2 + 6-Fluorotryptophan <-> 6-Fluoro-N-formylkynurenine (SABIO-RK)